Nrp1
Organism: Mus musculus
Protein name: Neuropilin-1

Receptors in cell-cell communication lists:
- Kdr (Vascular endothelial growth factor receptor 2): listed by OmniPath ligrecextra; stimulation; PMID 17222790, 11333271, 16763549, 32274611, 33787218, 32995772, 17145710, 19857463, 23639442, 26037503, 11948691
- Nrp1 (Neuropilin-1): listed by ConnectomeDB2025; inferred from the human pair; PMID 15695515